Organism: Escherichia coli K-12 MG1655
EC: 1.11.1.-
Location: Cytoplasm
General function: Posttranslational modification, protein turnover, chaperones
Specific function: Preferentially metabolizes organic hydroperoxides over inorganic hydrogen peroxide

## Metabolites
Water

## Gene Ontology
Process: response to stimulus; response to stress

## References
PMID 9097039, PMID 9278503, PMID 1715407, PMID 16738553, PMID 14627744, PMID 9298646, PMID 15103136, PMID 18723842

Protein: Peroxiredoxin osmC (osmC, b1482, UniProt P0C0L2); also called Osmotically-inducible protein C